Pathway figure: Amino acids are degraded to compounds that can be metabolized to CO2 and H2O, or used in gluconeogenesis
Paper: Branched-chain amino acids, mitochondrial biogenesis, and healthspan: an evolutionary perspective. Alessandra Valerio, et al. Aging (Albany NY). 2011 May;3(5):464-478. PMC3156598, F1

Caption: Amino acids are degraded to compounds that can be metabolized to CO2 and H2O, or used in gluconeogenesis. Indeed the oxidative degradation of amino acids produces 10 – 15% of total metabolic energy in animals. The standard amino acids are degraded to one among the seven metabolic intermediates (pyruvate, α-ketoglutarate, succinyl-CoA, fumarate, oxaloacetate, acetyl-CoA or acetoacetate). Thus, amino acids may be divided into two groups, on the basis of their catabolic pathways: 1) gluconeogenic amino acids, which are catabolized to pyruvate, α-ketoglutarate, succinyl-CoA, fumarate or oxaloacetate, and are glucose precursors; 2) ketogenic amino acids, which are catabolized to acetyl-CoA or acetoacetate, and, thus, may be transformed into fatty acids or ketone bodies. Some amino acids are precursors both of carbohydrates and ketone bodies. Because mammals have no metabolic pathway which allows a net transformation of acetyl-CoA or acetoacetate to gluconeogenic precursors, no net synthesis of carbohydrates is possible from lysine and leucine, exclusively ketogenic amino acids. BCAAs, branched-chain amino acids.
